MNXR119592: reaction in the MetaNetX namespace

Reaction: (17E)-cheilanthenediol = (2E,6E,10E,14E)-geranylfarnesol + H2O
Mass and charge balanced.
Compounds:
- (17E)-cheilanthenediol (MNXM148607; chebi:167131), C25H44O2, charge 0, SMILES C/C(=C\CO)CC[C@@H]1[C@@](C)(O)CCC2[C@@]3(C)CCCC(C)(C)C3CC[C@]21C
- (2E,6E,10E,14E)-geranylfarnesol (MNXM29763; chebi:167138), C25H42O, charge 0, SMILES CC(C)=CCC/C(C)=C/CC/C(C)=C/CC/C(C)=C/CC/C(C)=C/CO
- H2O (WATER; mnx:WATER), H2O, charge 0, SMILES [H]O[H]
EC numbers: 4.2.1

The same reaction in each source database:
- MetaCyc RXN-15758: 17(E)-cheilanthenediol <= all-trans-geranylfarnesol + H2O
- Rhea 66468: (2E,6E,10E,14E)-geranylfarnesol + H2O = (17E)-cheilanthenediol
- ModelSEED rxn41619: 17(E)-cheilanthenediol = H2O + all-E-geranylfarnesol
